# 2 L-Urobilinogen + Oxygen <=> 2 L-Urobilin + 2 H2O
KEGG reaction R06255

[Equation]
2 L-Urobilinogen + Oxygen <=> 2 L-Urobilin + 2 H2O

[Compounds]
* H2O (C00001, H2O)
* Oxygen (C00007, O2)
* L-Urobilinogen (C05789, C33H48N4O6)
* L-Urobilin (C05793, C33H46N4O6)

[Substrate-product pairs]
* L-Urobilinogen / L-Urobilin (RC01983)

[Pathways]
* Porphyrin metabolism (map00860)

[Comment]
* non enzymatic
